EC 1.8.3.2: thiol oxidase (BRENDA) (part 2 of 4)
Reaction: 2 R'C(R)SH +

Wittke, I.; Wiedemeyer, R.; Pillmann, A.; Savelyeva, L.; Westermann, F.; Schwab, M. Neuroblastoma-derived sulfhydryl oxidase, a new member of the sulfhydryl oxidase/Quiescin6 family, regulates sensitization to interferon gamma-induced cell death in human neuroblastoma cells (2003), Cancer Res., 63, 7742-7752.
Organisms: Homo sapiens
Protein: QSOX2 (Q6ZRP7)
Natural substrates and products: enzyme is involved in regulation/deregulation of MYCN gene expression which is a critical determinant in neuroblastoma progression, enzyme renders the cell sensitive to IFN-gamma-induced apoptosis; R-SH + O2 => R-S-S-R + H2O2
Localisation: nuclear membrane (asociated); plasma membrane (outer, associated)
Source tissue: tissue distribution of enzyme expression; neuroblastoma cell line (several cell lines)
Post-translational modification: glycoprotein (probably); enzyme contains a signal sequence
Variants: antisense constructs of the SOXN gene in Tet21N neuroblastoma cells confer resistance to IFN-gamma-induced apoptosis, while ectopic overexpression in sense direction sensitizes the cells to induced cell death
Subunits: x * 78000, glycosylated enzyme, x * 60000, non-glycosylated enzyme; enzyme contains a protein-disulfide-isomerase-type thioredoxin domain and a yeast ERV1 domain
Molecular weight: 60000 Da (x * 78000, glycosylated enzyme, x * 60000, non-glycosylated enzyme); 78000 Da (x * 78000, glycosylated enzyme, x * 60000, non-glycosylated enzyme)
Cloning: gene SOXN, DNA and amino acid sequence determination, gene maps to chromosome 9q34.3, subcloning in Escherichia coli strain DH10B, in vitro-transcription and -translation
Names used: enzyme belongs to the sulfhydryl oxidase/Quiescin6 family; neuroblastoma-derived sulfhydryl oxidase; SOXN; sulfhydryl oxidase

Hofhaus, G.; Lee, J.E.; Tews, I.; Rosenberg, B.; Lisowsky, T. The N-terminal cysteine pair of yeast sulfhydryl oxidase Erv1p is essential for in vivo activity and interacts with the primary redox centre (2003), Eur. J. Biochem., 270, 1528-1535.
Organisms: Saccharomyces cerevisiae
Protein: ERV2 (Q12284) (several strains, overview)
Reaction and mechanism: 2 R'C(R)SH + O2 = R'C(R)S-S(R)CR' + H2O2 (the N-terminal cysteine pair of the enzyme is essential for in vivo activity and interacts with the primary redox centre)
Natural substrates and products: R-SH + O2 -> R-S-S-R + H2O2
Substrates and products: R-SH + O2 -> R-S-S-R + H2O2 (3 cysteine pairs are required for optimal enzyme function)
Cofactors: FAD (dependent on, N-terminal cysteine pair contributes to the correct arrangement of the FAD-binding fold)
Localisation: mitochondrial intermembrane space; mitochondrion (intermembrane space)
Variants: C130S (site-directed mutagenesis, inactive mutant, no complementation of an enzyme-defect mutant strain, no complementation of an enzyme-defect mutant strain); C133S (site-directed mutagenesis, inactive mutant, no complementation of an enzyme-defect mutant strain, no complementation of an enzyme-defect mutant strain); C159S (site-directed mutagenesis, about 70% reduced activity in vitro compared to the wild-type enzyme, complementation of an enzyme-defect mutant strain); C176S (site-directed mutagenesis, about 60% reduced activity in vitro compared to the wild-type enzyme, complementation of an enzyme-defect mutant strain); C30S (site-directed mutagenesis, about 70% reduced activity in vitro compared to the wild-type enzyme, complementation of an enzyme-defect mutant strain); C33S (site-directed mutagenesis, about 50% reduced activity in vitro compared to the wild-type enzyme, no complementation of an enzyme-defect mutant strain); construction of a His-tagged truncated enzyme form comprising the 15 kDa C-terminus, the mutant shows in vitro activity similar to the wild-type enzyme, dimerization behaviour of the mutant enzymes, overview
Subunits: dimer (Cys30 and Cys33 are involved in dimer formation)
Cloning: expression in Escherichia coli strains DH5alpha and BL21(DE3) of wild-type enzyme and a His-tagged truncated enzyme form comprising the 15 kDa C-terminus, expression of full-length point mutants
Names used: Erv1p; sulfhydryl oxidase

Levitan, A.; Danon, A.; Lisowsky, T. Unique features of plant mitochondrial sulfhydryl oxidase (2004), J. Biol. Chem., 279, 20002-20008.
Organisms: Arabidopsis thaliana
Protein: ERV1 (Q8GXX0)
Reaction and mechanism: 2 R'C(R)SH + O2 = R'C(R)S-S(R)CR' + H2O2 (enzyme contains a functionally involved redox-active motif YPCCXXC)
Natural substrates and products: R-SH + O2 => R-S-S-R + H2O2 (enzyme is essential for biogenesis of mitochondrial and cytosolic iron sulfur cluster assembly)
Substrates and products: cysteine + O2 => cystine + H2O2 (artificial in vitro substrate); dithiothreitol + O2 => dithiothreitol disulfide + H2O2 (artificial in vitro substrate); no activity with glutathione, 2-mercaptoethanol, and di(2-mercaptoethanol); R-SH + O2 => R-S-S-R + H2O2; thioredoxin + O2 => thioredoxin disulfide + H2O2
Cofactors: FAD (noncovalently bound, binding site sequence and structure)
Localisation: mitochondrion (preferentially)
Subunits: x * 22000, full length enzyme, SDS-PAGE; structural analysis, modeling of the conserved central domain, the plant enzyme contains a unique C-terminally located CXXXXC motif and no N-terminally localized cysteine pair, which is typical for enzymes of the Erv1/Alr sulfhydryl oxidase family
Molecular weight: 22000 Da (x * 22000, full length enzyme, SDS-PAGE)
pH optimum: 7.5 (assay at)
Temperature optimum: 25 °C (assay at)
Cloning: gene AtErv1, DNA and amino acid sequence analysis, subcloning in Escherichia coli strain DH5alpha, expression of full length enzyme and 15 kDa C-terminal fragment as His-tagged proteins in Escherichia coli strain BL21, transient expression of the enzyme fused to GFP in protoplasts of Arabidopsis thaliana and of Physcomitrella patens with localization in the mitochondria, no complementation of the enzyme-defective yeast mutant erv-ts and yeast deletion mutant DELTAerv1
Purification: recombinant His-tagged full length enzyme and C-terminal fragment from Escherichia coli strain BL21 to homogeneity by nickel affinity chromatography
Names used: Erv1; the enzyme belongs to the Erv1/Alr sulfhydryl oxidase family; sulfhydryl oxidase

Mairet-Coello, G.; Tury, A.; Esnard-Feve, A.; Fellmann, D.; Risold, P.Y.; Griffond, B. FAD-linked sulfhydryl oxidase QSOX: topographic, cellular, and subcellular immunolocalization in adult rat central nervous system (2004), J. Comp. Neurol., 473, 334-363.
Organisms: Rattus norvegicus
Protein: Sprague-Dawley rats
Natural substrates and products: R-SH + O2 -> R-S-S-R + H2O2 (enzyme plays a role in secreted peptide/protein folding in the brain)
Substrates and products: R-SH + O2 -> R-S-S-R + H2O2
Cofactors: FAD
Localisation: Golgi apparatus
Source tissue: basal telencephalon; brain; brain stem; central nervous system; cerebellum; hippocampus; hypothalamic nucleus; hypothalamus (high expression in neurons producing disulfide-bounded neuropeptides); isocortex; detailed analysis of cellular and subcellular enzyme localization, overview; neuron (especially in neurons throughout the rostrocaudal extent of the brain as well as in the spinal cord, in olfactory bulbs, isocortex, hippocampus, basal telencephalon, several thalamic and hypothalamic nuclei, cerebellum, and brainstem nuclei); olfactory bulb; seminal vesicle; spinal cord; thalamic nucleus
Subunits: x * 70000, SDS-PAGE
Molecular weight: 70000 Da (x * 70000, SDS-PAGE)
Names used: enzyme belongs to the sulfhydryl oxidase/Quiescin Q6 family; QSOX; sulfhydryl oxidase

Matsuba, S.; Suga, Y.; Ishidoh, K.; Hashimoto, Y.; Takamori, K.; Kominami, E.; Wilhelm, B.; Seitz, J.; Ogawa, H. Sulfhydryl oxidase (SOx) from mouse epidermis: molecular cloning, nucleotide sequence, and expression of recombinant protein in the cultured cells (2002), J. Dermatol. Sci., 30, 50-62.
Organisms: Mus musculus
Protein: Qsox1 (Q8BND5)
Source tissue: epithelium; skin
Post-translational modification: glycoprotein (2 putative N-glycosylation sites at residues 133-135 and 246-248); proteolytic modification (cleavage of 32 amino acids at the proteolytic site)
Subunits: x * 65000, recombinant enzyme, SDS-PAGE; structural analysis of the recombinant enzyme
Molecular weight: 65000 Da (x * 65000, recombinant enzyme, SDS-PAGE)
Cloning: DNA and amino acid sequence determination and analysis expression in human embryonic kidney HEK cells and in rat kangaroo kidney epithelium Pt-K2 cells
Purification: recombinant enzyme from HEK and Pt-K2 cells
Names used: sulfhydryl oxidase

Tury, A.; Mairet-Coello, G.; Poncet, F.; Jacquemard, C.; Risold, P.Y.; Fellmann, D.; Griffond, B. QSOX sulfhydryl oxidase in rat adenohypophysis: localization and regulation by estrogens (2004), J. Endocrinol., 183, 353-363.
Organisms: Rattus norvegicus
Protein: adult female and male rats
Natural substrates and products: R-SH + O2 => R-S-S-R + H2O2 (enzyme plays a role in the extracellular matrix as well as in intracellular folding of secreted proteins or hormons like LH and FSH, enzyme acts as an endogenous redox modulator of hormonal secretion, enzyme expression is regulated by estrogens)
Substrates and products: R-SH + O2 => R-S-S-R + H2O2
Cofactors: FAD (dependent on)
Localisation: endoplasmic reticulum; extracellular (secretion of enzyme); Golgi apparatus; membrane; secretory granule (dense-core)
Source tissue: adenohypophysis; anterior lobe; gonadotrophic cell; in-situ detection of enzyme expression in pituitary gland
Post-translational modification: glycoprotein
Names used: enzyme belongs to the quiescin Q6/FAD-dependent sulfhydryl oxidase QSOX family; QSOX; quiescin sulhydryl oxidase

Hoober, K.L.; Thorpe, C. Flavin-dependent sulfhydryl oxidases in protein disulfide bond formation (2002), Methods Enzymol., 348, 30-34.
Organisms: Aspergillus niger, Gallus gallus, Homo sapiens
Reaction and mechanism: 2 R'C(R)SH + O2 = R'C(R)S-S(R)CR' + H2O2 (enzyme contains a functionally involved redox-active motif CXXC) [Gallus gallus]
Natural substrates and products: R-SH + O2 => R-S-S-R + H2O2 [Gallus gallus, Aspergillus niger]; R-SH + O2 => R-S-S-R + H2O2 (enzyme might counterbalance the plasmin reductase in extracellular reductive processes) [Homo sapiens]
Substrates and products: dithiothreitol + O2 => dithiothreitol disulfide + H2O2 [Gallus gallus]; preferred substrates are protein or peptide sulfhydryl groups, but not low molecular weight thiols, such as cysteine or glutathione [Gallus gallus]; protein disulfide isomerase + O2 => protein disulfide isomerase disulfide + H2O2 (i.e. PDI) [Gallus gallus]; R-SH + O2 => R-S-S-R + H2O2 (oxidation of thiols to disulfides with a concomitant reduction of molecular oxygen to peroxide) [Gallus gallus, Homo sapiens, Aspergillus niger]; RNase A + O2 => RNase A disulfide + H2O2 [Gallus gallus]; thioredoxin + O2 => thioredoxin disulfide + H2O2 (substrate from Escherichia coli) [Gallus gallus]
Cofactors: FAD (dependent on) [Gallus gallus]; FAD (bound to the enzyme) [Homo sapiens, Aspergillus niger]; enzyme contains a redox-active cysteine-bridge [Gallus gallus, Homo sapiens, Aspergillus niger]
Metals and ions: metalloenzyme [Gallus gallus]
KM: 0.014 mM for RNAse A (pH 8.1, 25°C) [Gallus gallus]; 0.2 mM for DTT (7.5, 25°C) [Gallus gallus]
Specific activity: several assay methods are used dependent on the substrate, overview [Gallus gallus]
Localisation: extracellular (secretion of enzyme) [Homo sapiens, Aspergillus niger]
Source tissue: egg white [Gallus gallus]; fibroblast [Homo sapiens]
Subunits: enzyme contains an N-terminal thioredoxin domain, an intervening domain, and a C-terminal ALR/ERV domain, redox-active motif CXXC [Gallus gallus]
Storage: -20°C, purified enzyme from egg white, in 20 mM Tris buffer, stable for months [Gallus gallus]
Purification: from egg white form a riboflavin-binding, protein-deficient strain, several steps [Gallus gallus]
Names used: egg white oxidase [Gallus gallus]; enzyme belongs to the sulfhydryl oxidase/Quiescin Q6 family [Gallus gallus, Homo sapiens]; Quiescin Q6 [Homo sapiens]; sulfhydryl oxidase [Gallus gallus, Homo sapiens, Aspergillus niger]

Hofhaus, G.; Lisowsky, T. Sulfhydryl oxidases as factors for mitochondrial biogenesis (2002), Methods Enzymol., 348, 314-324.
Organisms: Homo sapiens, Saccharomyces cerevisiae
Protein: Alrp protein [Homo sapiens]
Reaction and mechanism: 2 R'C(R)SH + O2 = R'C(R)S-S(R)CR' + H2O2 (enzyme contains a functionally involved redox-active motif CXXC) [Homo sapiens, Saccharomyces cerevisiae]
Natural substrates and products: the enzyme is involved in mitochondrial biogenesis [Homo sapiens, Saccharomyces cerevisiae]; R-SH + O2 => R-S-S-R + H2O2 [Homo sapiens, Saccharomyces cerevisiae]
Substrates and products: reduced lysozyme + O2 => lysozyme disulfide + H2O2 [Saccharomyces cerevisiae]
Cofactors: FAD (dependent on) [Homo sapiens, Saccharomyces cerevisiae]
Localisation: membrane [Homo sapiens, Saccharomyces cerevisiae]; mitochondrion [Homo sapiens, Saccharomyces cerevisiae]
Source tissue: enzyme is expressed in a large number of different cell types and tissues [Homo sapiens, Saccharomyces cerevisiae]
Variants: the conserved C-terminal domain of the human Alrp can functionally replace the yeast domain in vivo, genetic system to study function of sulfhydryl oxidases, overview [Homo sapiens]; the conserved C-terminal domain of the human Alrp can functionally replace the yeast domain in vivo, genetic system to study function of sulfhydryl oxidases, overview, enzyme-defective Erv1p mutant shows highly altered mitochondrial membrane morphology with loss of cristae, overview [Saccharomyces cerevisiae]
Subunits: dimer [Homo sapiens]; dimer (2 * 22000, long Erv1p form, SDS-PAGE, 2 * 15000, short Evrp1 form, SDS-PAGE) [Saccharomyces cerevisiae]
Molecular weight: 15000 Da (2 * 22000, long Erv1p form, SDS-PAGE, 2 * 15000, short Evrp1 form, SDS-PAGE) [Saccharomyces cerevisiae]; 22000 Da (2 * 22000, long Erv1p form, SDS-PAGE, 2 * 15000, short Evrp1 form, SDS-PAGE) [Saccharomyces cerevisiae]; 44000 Da (Evr1p) [Saccharomyces cerevisiae]
pH optimum: 7.5 (assay at) [Homo sapiens, Saccharomyces cerevisiae]
Cloning: expression of His6-tagged Alrp in Escherichia coli, expression of GFP-fusion enzyme in cell culture [Homo sapiens]
Names used: ALRp [Homo sapiens]; Erv1p [Saccharomyces cerevisiae]; sulfhydryl oxidase [Homo sapiens, Saccharomyces cerevisiae]

Amiot, C.; Musard, J.F.; Hadjiyiassemis, M.; Jouvenot, M.; Fellmann, D.; Risold, P.Y.; Adami, P. Expression of the secreted FAD-dependent sulfhydryl oxidase (QSOX) in the guinea pig central nervous system (2004), Mol. Brain Res., 125, 13-21.
Organisms: Cavia porcellus
Protein: QSOX1 (O08841)
Natural substrates and products: R-SH + O2 => R-S-S-R + H2O2 (enzyme plays a role in synaptic strengthening and in redox activities in the brain)
Substrates and products: dithiothreitol + O2 => dithiothreitol disulfide + H2O2; R-SH + O2 => R-S-S-R + H2O2
Cofactors: FAD (dependent on)
Localisation: extracellular (enzyme is secreted); perikaryon
Source tissue: basal forebrain; brain (detailed tissue distribution analysis in brain, overview); brain stem; central nervous system (highest enzyme expression in reticular structures, such as the basal forebrain, reticular thalamic nucleus, and reticular nuclei of the brainstem); endometrium (specific expression in glandular and luminal epithelial cells); epithelium (secretory, endometrial); lung; neuron; ovary; secretory cell
Subunits: x * 68000, recombinant His-tagged enzyme, SDS-PAGE
Molecular weight: 68000 Da (x * 68000, recombinant His-tagged enzyme, SDS-PAGE)
pH optimum: 8 (assay at)
Temperature optimum: 37 °C (assay at)
Cloning: gene cpQSOx1, primary gene sequence, DNA and amino acid sequence analysis, stable expression of the wild-type enzyme in MCF-7 cells with intra- and extracellular localization of the recombinant enzyme, expression of the His-tagged enzyme in Escherichia coli strain BL21(DE3)
Purification: recombinant His-tagged enzyme from Escherichia coli strain BL21(DE3) by nickel chelate chromatography
Names used: enzyme belongs to the sulfhydryl oxidase/Quiescin Q6 family; QSOx1; sulfhydryl oxidase

Wu, C.K.; Dailey, T.A.; Dailey, H.A.; Wang, B.C.; Rose, J.P. The crystal structure of augmenter of liver regeneration: A mammalian FAD-dependent sulfhydryl oxidase (2003), Protein Sci., 12, 1109-1118.
Organisms: Rattus norvegicus
Protein: Qsox1 (Q6IUU3)
Reaction and mechanism: 2 R'C(R)SH + O2 = R'C(R)S-S(R)CR' + H2O2 (reaction mechanism)
Natural substrates and products: R-SH + O2 -> R-S-S-R + H2O2
Substrates and products: dithiothreitol + O2 -> dithiothreitol disulfide + H2O2 (disulfide oxidase activity, reduction of flavin to a stable neutral semiquinone, further reduction can occur by addition of dithionite); redox cycling of the FAD moiety is essential for enzyme activity
Cofactors: FAD (dependent on, noncovalently bound to the enzyme, Cys62 and Cys65 are involved in redox cycling of the FAD moiety essential for enzyme activity)
Source tissue: liver
Variants: C62S (site directed mutagenesis, inactive mutant, Cys62 is involved in redox cycling of the FAD moiety); C62S/C65S (site directed mutagenesis, inactive mutant, Cys62 and Cys65 are involved in redox cycling of the FAD moiety); C65S (site directed mutagenesis, inactive mutant, Cys65 is involved in redox cycling of the FAD moiety)
Subunits: dimer (crystal structure, stabilization by extensive noncovalent interactions and a network of hydrogen bonds, structure fo the dimer interface)
Crystal structure: purified recombinant liver enzyme, native enzyme and selenomethionine enzyme, the latter is produced by microseeding with native enzyme, X-ray diffraction structure determination and analysis at 1.8 A resolution
Cloning: expression of wild-type and mutant enzymes in Escherichia coli strain BC21
Purification: recombinant enzyme from Escherichia coli by heat treatment, ethanol precipitation, ion exchange chromatography, and gel filtration
Names used: ALRp; sulfhydryl oxidase

Radom, J.; Colin, D.; Thiebault, F.; Dognin-Bergeret, M.; Mairet-Coello, G.; Esnard-Feve, A.; Fellmann, D.; Jouvenot, M. Identification and expression of a new splicing variant of FAD-sulfhydryl oxidase in adult rat brain (2006), Biochim. Biophys. Acta, 1759, 225-233.
Organisms: Rattus norvegicus
Protein: Qsox1 (Q6IUU3) (entry name QSCN6_RAT)
Source tissue: brain; heart; hypophysis; seminal vesicle; testis
Molecular weight: 85000 Da (SDS-PAGE); 85360 Da (MALDI-TOF mass spectrometry)
Names used: FAD-sulfhydryl oxidase; QSOX

Tury, A.; Mairet-Coello, G.; Lisowsky, T.; Griffond, B.; Fellmann, D. Expression of the sulfhydryl oxidase ALR (Augmenter of Liver Regeneration) in adult rat brain (2005), Brain Res., 1048, 87-97.
Organisms: Rattus norvegicus
Protein: Gfer (Q63042)
Substrates and products: dithiothreitol + O2 -> dithiothreitol disulfide + H2O2; R-SH + O2 -> R-S-S-R + H2O2
Localisation: mitochondrion (in neurons); nucleus (in neurons)
Source tissue: brain (highest mRNA contents in cerebellum and diencephalons); glial cell (throughout the rostrocaudal extent of the brain); neuron (throughout the rostrocaudal extent of the brain)
Subunits: dimer (1 * 23000, 1* 21000, SDS-PAGE, under non-reducing conditions); monomer (1 * 21000, SDS-PAGE, under reducing conditions); monomer (1 * 23000, SDS-PAGE, under reducing conditions)
Molecular weight: 21000 Da (SDS-PAGE, under reducing conditions); 23000 Da (SDS-PAGE, under reducing conditions); 44000 Da (SDS-PAGE, under non-reducing conditions)
Names used: ALR (augmenter of liver regeneration); hepatic regenerative stimulator substance; hepatopoietin; sulfhydryl oxidase

Tury, A.; Mairet-Coello, G.; Esnard-Feve, A.; Benayoun, B.; Risold, P.Y.; Griffond, B.; Fellmann, D. Cell-specific localization of the sulphydryl oxidase QSOX in rat peripheral tissues (2006), Cell Tissue Res., 323, 91-103.
Organisms: Rattus norvegicus
Protein: Qsox1 (Q6IUU3)
Substrates and products: dithiothreitol + O2 -> dithiothreitol disulfide + H2O2; R-SH + O2 -> R-S-S-R + H2O2
Source tissue: epididymis; lung; prostate gland; seminal vesicle; testis
Molecular weight: 64000 Da (SDS-PAGE)
Names used: QSOX; quiescin/sulphydryl oxidase; sulphydryl oxidase

Mairet-Coello, G.; Tury, A.; Fellmann, D.; Risold, P.Y.; Griffond, B. Ontogenesis of the sulfhydryl oxidase QSOX expression in rat brain (2005), J. Comp. Neurol., 484, 403-417.
Organisms: Rattus norvegicus
Source tissue: brain; brain stem; forebrain; hippocampus (during late embryogenesis); isocortex (during late embryogenesis)
Names used: rQSOX; sulfhydryl oxidase

Vitu, E.; Bentzur, M.; Lisowsky, T.; Kaiser, C.A.; Fass, D. Gain of function in an ERV/ALR sulfhydryl oxidase by molecular engineering of the shuttle disulfide (2006), J. Mol. Biol., 362, 89-101.
Organisms: Arabidopsis thaliana, Saccharomyces cerevisiae
Protein: ERV2 (Q12284) [Saccharomyces cerevisiae]
Substrates and products: dithiothreitol + O2 -> dithiothreitol disulfide + H2O2 [Arabidopsis thaliana, Saccharomyces cerevisiae]; R-SH + O2 -> R-S-S-R + H2O2 [Arabidopsis thaliana, Saccharomyces cerevisiae]
Subunits: dimer (2 * 14378, laser desorption mass spectrometry) [Arabidopsis thaliana]
Molecular weight: 14378 Da (2 * 14378, laser desorption mass spectrometry) [Arabidopsis thaliana]; 28760 Da (SDS-PAGE) [Arabidopsis thaliana]
Names used: ERV/ALR sulfhydryl oxidase [Arabidopsis thaliana, Saccharomyces cerevisiae]; Erv1 [Arabidopsis thaliana]; Erv2 [Saccharomyces cerevisiae]

Rodriguez, I.; Redrejo-Rodriguez, M.; Rodriguez, J.M.; Alejo, A.; Salas, J.; Salas, M.L. African swine fever virus pB119L protein is a flavin adenine dinucleotide-linked sulfhydryl oxidase (2006), J. Virol., 80, 3157-3166.
Organisms: African swine fever virus
Substrates and products: dithiothreitol + O2 -> dithiothreitol disulfide + H2O2
Subunits: dimer (2 * 14000, SDS-PAGE, after centrifugation of infected cell extracts in glycerol gradients); monomer (1 * 14000, SDS-PAGE, in the infected cell)
Molecular weight: 14000 Da (SDS-PAGE); 28000 Da (SDS-PAGE)
Cloning: expressed in Escherichia coli strain XL-1
Purification: glutathione-Sepharose 4B column chromatography
Names used: flavin adenine dinucleotide-linked sulfhydryl oxidase; protein pB119L

Bon, K.; Adami, P.; Esnard, F.; Jouvenot, M.; Versaux-Botteri, C. Olfactory epithelium destruction by ZnSO4 modified sulfhydryl oxidase expression in mice (2005), NeuroReport, 16, 179-182.
Organisms: Mus musculus
Source tissue: lamina propria; olfactory epithelium
Molecular weight: 66000 Da (SDS-PAGE)
Names used: QSOX; Quiescin-sulfhydryl oxidase

Gross, E.; Sevier, C.S.; Heldman, N.; Vitu, E.; Bentzur, M.; Kaiser, C.A.; Thorpe, C.; Fass, D. Generating disulfides enzymatically: reaction products and electron acceptors of the endoplasmic reticulum thiol oxidase Ero1p (2006), Proc. Natl. Acad. Sci. USA, 103, 299-304.
Organisms: Saccharomyces cerevisiae
Substrates and products: 2 R-SH + FAD -> R-S-S-R + FADH2; dithiothreitol + O2 -> dithiothreitol disulfide + H2O2; R-SH + O2 -> R-S-S-R + H2O2
KM: 0.0001 mM for O2 (with 0.3 mM reduced thioredoxin as the substrate of the reductive half-reaction and an initial oxygen concentration of around 0.3 mM such that the reduced thioredoxin would be depleted by 10% during the course of the reaction); 0.0004 mM for O2 (in the presence of 12.5 mM dithiothreitol)
Molecular weight: 48660 Da (method not mentioned)
Cloning: expressed in Escherichia coli strain B(DE3)pLysS
Purification: glutathione-Sepharose column
Names used: Ero1p

Zanata, S.M.; Luvizon, A.C.; Batista, D.F.; Ikegami, C.M.; Pedrosa, F.O.; Souza, E.M.; Chaves, D.F.; Caron, L.F.; Pelizzari, J.V.; Laurindo, F.R.; Nakao, L.S. High levels of active quiescin Q6 sulfhydryl oxidase (QSOX) are selectively present in fetal serum (2005), Redox Rep., 10, 319-323.
Organisms: Bos taurus
Substrates and products: dithiothreitol + O2 -> dithiothreitol disulfide + H2O2; R-SH + O2 -> R-S-S-R + H2O2
Specific activity: no activity in 60-day calf serum; 0.0026 µmol/min/mg (in 6-day newborn serum)
Source tissue: serum (fetal and newborn serum)
Molecular weight: 66000 Da (SDS-PAGE)
Names used: QSOX; quiescin Q6 sulfhydryl oxidase; quiescin Q6/sulfhydryl oxidase

Magalhaes, T.; Brackney, D.E.; Beier, J.C.; Foy, B.D. Silencing an Anopheles gambiae catalase and sulfhydryl oxidase increases mosquito mortality after a blood meal (2008), Arch. Insect Biochem. Physiol., 68, 134-143.
Organisms: Anopheles gambiae
Inhibitors (-): RNAi (silences QSOX. Survival of QSOX-silenced insects is reduced over controls following blood digestion, most likely due to the compromised ability of mosquitoes to scavenge and/or prevent damage caused by blood meal-derived oxidative stress. Higher lipid peroxidation and mortality in QSOX-silenced mosquitoes may be an indication that the redox balance is altered in these insects after a blood meal)
Cloning: into the pcDNA3.1+ plasmid vector
Names used: QSOX; quiescin/sulfhydryl oxidase

Chakravarthi, S.; Jessop, C.E.; Willer, M.; Stirling, C.J.; Bulleid, N.J. Intracellular catalysis of disulfide bond formation by the human sulfhydryl oxidase, QSOX1 (2007), Biochem. J., 404, 403-411.
Organisms: Homo sapiens
Protein: QSOX1 (O00391)
Localisation: Golgi apparatus (QSOX1a-V5 is a glycosylated, transmembrane protein localized to the Golgi apparatus)
Cloning: CHO-tPA cell-line stably expressing QSOX1-V5 with a C-terminal KDEL sequence
Application: overexpression of QSOX1a suppresses the lethality of a complete deletion of endoplasmic reticulum oxidase 1 in yeast and restores disulfide bond formation. The enzyme has a minimal role in catalysis of disulfide bonds within the endoplasmic reticulum
Names used: QSOx1; sulfhydryl oxidase

Wang, W.; Winther, J.R.; Thorpe, C. Erv2p: characterization of the redox behavior of a yeast sulfhydryl oxidase (2007), Biochemistry, 46, 3246-3254.
Organisms: Saccharomyces cerevisiae
Substrates and products: bis-(2-mercaptoethyl)sulfone + O2 -> ? + H2O; dithiothreitol + O2 -> ? + H2O; Erv2p is a modest catalyst of disulfide bond formation. None of the monothiols (at 10 mM), including beta-mercaptoethanol, N-acetylcysteamine, reduced glutathione and CoASH, prove detectable substrates of the yeast oxidase at pH 7.5. In contrast, dithiols are significant substrates; reduced lysozyme + O2 -> ? + H2O; RNasered + O2 -> ? + H2O; thioredoxin + O2 -> thioredoxin disulfide + H2O2; tris(2-carboxyethyl)-phosphine + O2 -> ? + H2O; Trx Escherichia coli + O2 -> ? + H2O
Cofactors: FAD (dithionite and photochemical reductions of Erv2p show full reduction of the flavin cofactor after the addition of 4 electrons with a midpoint potential of -200 mV at pH 7.5. No charge-transfer complex between a proximal thiolate and the oxidized flavin)
Inhibitors (-): Zn2+ (upon coordination with Zn2+, full reduction of Erv2p requires 6 electrons. Strongly inhibits Erv2p when assayed using tris(2-carboxyethyl)phosphine as the reducing substrate of the oxidase. Restoration of 1 mM EDTA effects rapid recovery of 80% of the original activity)
KM: 11.3 mM for dithiothreitol
kcat: 3.43 s-1 for dithiothreitol
Localisation: membrane
Storage: -20°C, Tris buffer, pH 7.5, 1 mM EDTA, more than 1 year
Cloning: truncated version of Erv2p, without the N-terminal 34 residues, cloned into a pET24(a+) plasmid carrying kanamycin resistance. Amplified in DH5alpha Escherichia coli strain. Expressed from the Escherichia coli strain BL21(DE3) or BL21(DE3 star)
Purification: gel filtration
Names used: ERv2p; sulfhydryl oxidase

Fass, D. The Erv family of sulfhydryl oxidases (2008), Biochim. Biophys. Acta, 1783, 557-566.
Organisms: African swine fever virus, Oryza sativa, Vaccinia virus, Arabidopsis thaliana, Rattus norvegicus, Saccharomyces cerevisiae
Protein: ERV1 (Q8GXX0) [Arabidopsis thaliana]; Gfer (Q63042) [Rattus norvegicus]; ERV2 (Q12284) [Saccharomyces cerevisiae]
Substrates and products: does not oxidize reduced thioredoxin [Saccharomyces cerevisiae]; protein disulfide isomerase + O2 -> protein disulfide isomerase disulfide + H2O2 [Saccharomyces cerevisiae]; thioredoxin + O2 -> thioredoxin disulfide + H2O2 [Arabidopsis thaliana]
Cofactors: FAD [African swine fever virus, Rattus norvegicus, Arabidopsis thaliana, Saccharomyces cerevisiae]
Inhibitors (-): Zn2+ [Saccharomyces cerevisiae]
Localisation: cytosol [African swine fever virus]; endoplasmic reticulum [Saccharomyces cerevisiae]; mitochondrion [Oryza sativa, Arabidopsis thaliana]
Source tissue: liver [Rattus norvegicus]; seminal vesicle [Rattus norvegicus]
Subunits: dimer [Arabidopsis thaliana]; monomer [Rattus norvegicus]
Application: functions exclusively in the reducing environment of the cytosol and functions in partnership with auxiliary proteins [Vaccinia virus, African swine fever virus]
Names used: ALR [Rattus norvegicus]; E10R [Vaccinia virus]; Ero1 [Saccharomyces cerevisiae]; Erv1 [African swine fever virus, Oryza sativa, Arabidopsis thaliana]; Erv2 [Saccharomyces cerevisiae]; protein pB119L [African swine fever virus]; QSOX [Rattus norvegicus]; sulfhydryl oxidase [Vaccinia virus, African swine fever virus, Oryza sativa, Rattus norvegicus, Arabidopsis thaliana, Saccharomyces cerevisiae]

Morel, C.; Adami, P.; Musard, J.F.; Duval, D.; Radom, J.; Jouvenot, M. Involvement of sulfhydryl oxidase QSOX1 in the protection of cells against oxidative stress-induced apoptosis (2007), Exp. Cell Res., 313, 3971-3982.
Organisms: Cavia porcellus, Rattus norvegicus
Protein: QSOX1 (O08841) [Cavia porcellus]
Metals and ions: Fe3+ [Rattus norvegicus]
Activators (+): H2O2 (high concentrations of H2O2, inducing apoptosis, cause an increase of QSOX1 mRNA and protein) [Rattus norvegicus]; staurosporine aglycone [Rattus norvegicus]
Source tissue: PC-12 cell [Rattus norvegicus]
Cloning: overexpression in MCF-7 cell lines [Cavia porcellus]
Application: medicine (protective role of QSOX1 against apoptosis) [Rattus norvegicus]; medicine (protective role of QSOX1 against apoptosis. QSOX1 short transcript overexpression slows down proliferation and protects cells from oxidative stress-induced cell death) [Cavia porcellus]
Names used: QSOx1 [Rattus norvegicus, Cavia porcellus]; sulfhydryl oxidase [Rattus norvegicus, Cavia porcellus]

Terziyska, N.; Grumbt, B.; Bien, M.; Neupert, W.; Herrmann, J.M.; Hell, K. The sulfhydryl oxidase Erv1 is a substrate of the Mia40-dependent protein translocation pathway (2007), FEBS Lett., 581, 1098-1102.
Organisms: Saccharomyces cerevisiae
Substrates and products: dithiothreitol + O2 -> dithiothreitol disulfide + H2O2 (low concentrations of dithiothreitol stimulate the import efficiency of Erv1, whereas higher concentrations of dithiothreitol decrease it)
Localisation: mitochondrion (Erv1 requires the redox-regulated receptor Mia40 for its import into mitochondria. Interacts via disulfide bonds with Mia40. It does not need two CX2C motifs for import into mitochondria)
Variants: C133S (imported into mitochondria with similar efficiencies as wild-type Erv1); C30S (imported into mitochondria with similar efficiencies as wild-type Erv1); C30S/C33S (imported into mitochondria with similar efficiencies as wild-type Erv1)
Application: Erv1 represents a substrate of the Mia40-dependent translocation pathway
Names used: Erv1; sulfhydryl oxidase

Farver, O.; Vitu, E.; Wherland, S.; Fass, D.; Pecht, I. Electron transfer reactivity of the Arabidopsis thaliana sulfhydryl oxidase AtErv1 (2009), J. Biol. Chem., 284, 2098-2105.
Organisms: Arabidopsis thaliana
Protein: ERV1 (Q8GXX0)
Cofactors: FAD (dependent on, quantitative analysis of formation or decay of RSS*R radical, and the flavin quinone, semiquinone, and hydroquinone, overview)
Localisation: mitochondrion
Post-translational modification: flavoprotein
Variants: construction of a mutant missing the active site disulfide, the mutant also exhibits a fast increase in absorption at 340 nm upon reaction with CO2-, the flavin is reduced directly by the CO2- radicals, and as for WT AtErv1 more disulfides than FAD are reduced, overview. A mutant missing the shuttle disulfide shows fast formation of RSS*R radicals at 340 nm, no intermediate phase of radical disappearance, and radical decay in a much slower pseudo-first order process compared to the structural mutant and the wild-type enzyme, The direct reduction of FAD to the semiquinone is 2fold slower than the disulfide radical formation, overview
Subunits: homodimer
pH optimum: 7 (assay at)
Temperature optimum: 9-13 °C (assay at)
Names used: Erv1; sulfhydryl oxidase